Organism: Homo sapiens
Source: iPTMnet

Substrates (phosphorylation sites) (2):
- RAF1 (Raf-1 proto-oncogene, serine/threonine kinase): S338 (HPRD); PMID 16803888
- BRAF (B-Raf proto-oncogene, serine/threonine kinase): S446 (HPRD); PMID 16803888, 18452278, 18669648, 18691976, 19651622, 20068231, 20166139

Enzyme: RHEB (Ras homolog, mTORC1 binding)
